# Glycogen Storage Disease Type 1A (GSD1A) or Von Gierke Disease (SMP0000374, PW000205)

Organism: Homo sapiens
Category: Metabolite Pathway / Disease

## Description
Glycogen storage disease type 1A (GSD1A), or von Gierke disease, is caused by a defect in the G6PC gene which codes for Glucose-6-phosphatase. Glucose-6-phosphatase hydrolyzes glucose-6-phosphate to glucose and is responsible for the regulation of blood glucose level. A defect in this enzyme results in accumulation of glycogen in affected tissues, like liver and kidney; decreased glucose level; and accumulation of lactate. Glycogen storage disease type 1A causes clinically significant end-organ disease with significant morbidity. Usually it presents in childhood. Symptoms include seizures, irritability, pallor, hypotonia, tremors, loss of consciousness, apnea and hepatomegaly. There is no cure for glycogen storage disease type 1A. Diet therapy can help to prevent hypoglycemia and reduce the symptoms. Liver transplantation may be indicated in cases of hepatic malignancy.

## Reactions and transport
1. Transport: Phosphate [Endoplasmic Reticulum] => Phosphate [Cytosol]
2. Transport: Malic acid [Mitochondrial Matrix] + Oxoglutaric acid [Mitochondrial Intermembrane Space] => Malic acid [Mitochondrial Intermembrane Space] + Oxoglutaric acid [Mitochondrial Matrix]; transporter: Mitochondrial 2-oxoglutarate/malate carrier protein (SLC25A11)
3. NAD [Mitochondrion] + Malic acid [Mitochondrion] <=> Oxalacetic acid [Cytosol] + Hydrogen Ion [Cytosol] + NADH [Cytosol]; catalysed by Malate dehydrogenase, mitochondrial (MDH2) in Cytosol; EC 1.1.1.37
4. Oxalacetic acid + Guanosine triphosphate <=> Guanosine diphosphate + Carbon dioxide + Phosphoenolpyruvic acid; catalysed by Phosphoenolpyruvate carboxykinase, cytosolic [GTP] (PCK1); EC 4.1.1.32; in Cytosol
5. Transport: Phosphoenolpyruvic acid [Cytosol] => Phosphoenolpyruvic acid [Mitochondrial Matrix]
6. α-D-Glucose <=> β-D-Glucose; catalysed by Aldose 1-epimerase (GALM); EC 5.1.3.3; in Cytosol
7. Adenosine triphosphate + β-D-Glucose => Adenosine diphosphate + β-D-Glucose 6-phosphate; catalysed by Hexokinase-2 (HK2); EC 2.7.1.1; in Cytosol
8. β-D-Glucose 6-phosphate <=> Fructose 6-phosphate; catalysed by Glucose-6-phosphate isomerase (GPI); EC 5.3.1.9; in Cytosol
9. Fructose 6-phosphate <=> Glucose 6-phosphate; catalysed by Glucose-6-phosphate isomerase (GPI); EC 5.3.1.9; in Cytosol
10. Transport: Glucose 6-phosphate [Cytosol] => Glucose 6-phosphate [Endoplasmic Reticulum]; transporter: Glucose-6-phosphate translocase (SLC37A4)
11. Glucose 6-phosphate + Water <=> Phosphate + D-Glucose; catalysed by Glucose-6-phosphatase (G6PC1); EC 3.1.3.9; in Cytosol
12. Transport: D-Glucose [Cytosol] => D-Glucose; transporter: Solute carrier family 2, facilitated glucose transporter member 2 (SLC2A2)
13. Glucose 1-phosphate + Water => Phosphate + D-Glucose; catalysed by Glucose-6-phosphatase (G6PC1); EC 3.1.3.9; in Cytosol
14. Fructose 1,6-bisphosphate + Water => Phosphate + Fructose 6-phosphate; catalysed by Fructose-1,6-bisphosphatase 1 (FBP1); EC 3.1.3.11; in Cytosol
15. Fructose 1,6-bisphosphate <=> Dihydroxyacetone phosphate + D-Glyceraldehyde 3-phosphate; catalysed by Fructose-bisphosphate aldolase A (ALDOA); EC 4.1.2.13; in Cytosol
16. NAD + Phosphoric acid + D-Glyceraldehyde 3-phosphate <=> NADH + Glyceric acid 1,3-biphosphate; catalysed by Glyceraldehyde-3-phosphate dehydrogenase (GAPDH); in Cytosol
17. Glyceric acid 1,3-biphosphate <=> 2,3-Diphosphoglyceric acid; catalysed by Bisphosphoglycerate mutase (BPGM); in Cytosol
18. 2,3-Diphosphoglyceric acid + Water <=> Phosphate + 3-Phosphoglyceric acid; catalysed by Phosphoglycerate mutase 1 (PGAM1); in Cytosol
19. 3-Phosphoglyceric acid <=> 2-Phospho-D-glyceric acid; catalysed by Phosphoglycerate mutase 2 (PGAM2); in Cytosol
20. 2-Phospho-D-glyceric acid <=> Phosphoenolpyruvic acid + Water; catalysed by Alpha-enolase (ENO1); EC 4.2.1.11; in Cytosol
21. Adenosine triphosphate + 3-Phosphoglyceric acid => Adenosine diphosphate + Glyceric acid 1,3-biphosphate; catalysed by Pantothenate kinase 1 (PANK1); EC 2.7.1.33; in Cytosol
22. 2,3-Diphosphoglyceric acid + Water <=> Phosphate + 3-Phosphoglyceric acid; catalysed by Bisphosphoglycerate mutase (BPGM); in Cytosol
23. Dihydroxyacetone phosphate <=> D-Glyceraldehyde 3-phosphate; catalysed by Triosephosphate isomerase (TPI1); EC 5.3.1.1; in Cytosol
24. Glucose 1-phosphate <=> Glucose 6-phosphate; catalysed by Phosphoglucomutase-1 (PGM1); EC 5.4.2.2; in Cytosol
25. NAD + L-Lactic acid <=> Pyruvic acid + Hydrogen Ion + NADH; catalysed by L-lactate dehydrogenase A chain (LDHA); EC 1.1.1.27; in Cytosol
26. Transport: Pyruvic acid [Cytosol] => Pyruvic acid [Mitochondrial Matrix]; transporter: Mitochondrial pyruvate carrier 1 (MPC1)
27. Adenosine triphosphate + Hydrogen carbonate + Pyruvic acid => Adenosine diphosphate + Phosphate + Oxalacetic acid; catalysed by Pyruvate carboxylase, mitochondrial (PC); EC 6.4.1.1; in Mitochondrion
28. Adenosine triphosphate + α-D-Glucose => Glucose 6-phosphate + Adenosine diphosphate; catalysed by Hexokinase-2 (HK2); EC 2.7.1.1; in Cytosol

## Linked pathways
Thiamine Metabolism (SMP0000076) via D-Glyceraldehyde 3-phosphate, Phosphoenolpyruvic acid; Pentose Phosphate Pathway (SMP0000031) via D-Glucose, D-Glyceraldehyde 3-phosphate; Glycerolipid Metabolism (SMP0000039) via D-Glyceraldehyde 3-phosphate, 3-Phosphoglyceric acid; Galactose Metabolism (SMP0000043) via D-Glucose, D-Glyceraldehyde 3-phosphate; Alanine Metabolism (SMP0000055) via Pyruvic acid; Starch and Sucrose Metabolism (SMP0000058) via Glucose 1-phosphate; Aspartate Metabolism (SMP0000067) via Pyruvic acid; Fructose and Mannose Degradation (SMP0000064) via D-Glyceraldehyde 3-phosphate, Fructose 6-phosphate; Pyruvate Metabolism (SMP0000060) via Pyruvic acid; Phenylalanine and Tyrosine Metabolism (SMP0000008) via Phosphoenolpyruvic acid; Tyrosine Metabolism (SMP0000006) via Pyruvic acid; Nucleotide Sugars Metabolism (SMP0000010) via Glucose 1-phosphate; Propanoate Metabolism (SMP0000016) via L-Lactic acid; Pantothenate and CoA Biosynthesis (SMP0000027) via Pyruvic acid

## Proteins
Mitochondrial pyruvate carrier 1 (MPC1, Q9Y5U8); Phosphoglycerate mutase 2 (PGAM2, P15259); Phosphoglycerate mutase 1 (PGAM1, P18669); Bisphosphoglycerate mutase (BPGM, P07738); Glucose-6-phosphatase (G6PC1, P35575); Pyruvate carboxylase, mitochondrial (PC, P11498); Hexokinase-2 (HK2, P52789); Fructose-1,6-bisphosphatase 1 (FBP1, P09467); Glucose-6-phosphate isomerase (GPI, P06744); Glucose-6-phosphate translocase (SLC37A4, O43826); Glyceraldehyde-3-phosphate dehydrogenase (GAPDH, P04406); Aldose 1-epimerase (GALM, Q96C23); Phosphoenolpyruvate carboxykinase, cytosolic [GTP] (PCK1, P35558); Pantothenate kinase 1 (PANK1, Q8TE04); Solute carrier family 2, facilitated glucose transporter member 2 (SLC2A2, P11168); Triosephosphate isomerase (TPI1, P60174); Fructose-bisphosphate aldolase A (ALDOA, P04075); Malate dehydrogenase, mitochondrial (MDH2, P40926); L-lactate dehydrogenase A chain (LDHA, P00338); Alpha-enolase (ENO1, P06733); Phosphoglucomutase-1 (PGM1, P36871); Mitochondrial 2-oxoglutarate/malate carrier protein (SLC25A11, Q02978)

## Metabolites
2,3-Diphosphoglyceric acid; 2-Phospho-D-glyceric acid; 3-Phosphoglyceric acid; Adenosine diphosphate; Adenosine triphosphate; Carbon dioxide; D-Glucose; D-Glyceraldehyde 3-phosphate; Dihydroxyacetone phosphate; Fructose 1,6-bisphosphate; Fructose 6-phosphate; Glucose 1-phosphate; Glucose 6-phosphate; Glyceric acid 1,3-biphosphate; Guanosine diphosphate; Guanosine triphosphate; Hydrogen Ion; Hydrogen carbonate; L-Lactic acid; Malic acid; NAD; NADH; Oxalacetic acid; Oxoglutaric acid; Phosphate; Phosphoenolpyruvic acid; Phosphoric acid; Pyruvic acid; Water; α-D-Glucose; β-D-Glucose; β-D-Glucose 6-phosphate

## References
PMID 10748407, PMID 8391447, PMID 8733042, PMID 23294025, PMID 19581879, PMID 12754525, PMID 17403374, PMID 15744310, PMID 17609368, PMID 17347648, PMID 18036349, PMID 16679291, PMID 17646210, PMID 30589893, PMID 3399500